Pathway: IMP biosynthesis via de novo pathway
Organism: Prochlorococcus marinus (strain NATL1A)

Class: Purine metabolism

Sub-pathway: 5-amino-1-(5-phospho-D-ribosyl)imidazole-4-carboxamide from 5-amino-1-(5-phospho-D-ribosyl)imidazole-4-carboxylate
Step 1 of 2: Phosphoribosylaminoimidazole-succinocarboxamide synthase, gene purC (NATL1_17661), UniProt A2C4B2, EC 6.3.2.6
  5-amino-1-(5-phospho-D-ribosyl)imidazole-4-carboxylate + L-aspartate + ATP = (2S)-2-[5-amino-1-(5-phospho-beta-D-ribosyl)imidazole-4-carboxamido]succinate + ADP + phosphate + 2 H(+) [RHEA:22628]
  Evidence for the pathway: by sequence model

Sub-pathway: 5-formamido-1-(5-phospho-D-ribosyl)imidazole-4-carboxamide from 5-amino-1-(5-phospho-D-ribosyl)imidazole-4-carboxamide (10-formyl THF route)
Step 1 of 1: Bifunctional purine biosynthesis protein PurH, gene purH (NATL1_03441), UniProt A2C098, EC 2.1.2.3, 3.5.4.10
  (6R)-10-formyltetrahydrofolate + 5-amino-1-(5-phospho-beta-D-ribosyl)imidazole-4-carboxamide = 5-formamido-1-(5-phospho-D-ribosyl)imidazole-4-carboxamide + (6S)-5,6,7,8-tetrahydrofolate [RHEA:22192]
  IMP + H2O = 5-formamido-1-(5-phospho-D-ribosyl)imidazole-4-carboxamide [RHEA:18445]
  Evidence for the pathway: by sequence model

Sub-pathway: IMP from 5-formamido-1-(5-phospho-D-ribosyl)imidazole-4-carboxamide
Step 1 of 1: Bifunctional purine biosynthesis protein PurH, gene purH (NATL1_03441), UniProt A2C098, EC 2.1.2.3, 3.5.4.10
  (6R)-10-formyltetrahydrofolate + 5-amino-1-(5-phospho-beta-D-ribosyl)imidazole-4-carboxamide = 5-formamido-1-(5-phospho-D-ribosyl)imidazole-4-carboxamide + (6S)-5,6,7,8-tetrahydrofolate [RHEA:22192]
  IMP + H2O = 5-formamido-1-(5-phospho-D-ribosyl)imidazole-4-carboxamide [RHEA:18445]
  Evidence for the pathway: by sequence model

Sub-pathway: N(2)-formyl-N(1)-(5-phospho-D-ribosyl)glycinamide from N(1)-(5-phospho-D-ribosyl)glycinamide (formate route)
Step 1 of 1: Formate-dependent phosphoribosylglycinamide formyltransferase, gene purT (NATL1_12301), UniProt A2C2S8, EC 6.3.1.21
  N(1)-(5-phospho-beta-D-ribosyl)glycinamide + formate + ATP => N(2)-formyl-N(1)-(5-phospho-beta-D-ribosyl)glycinamide + ADP + phosphate + H(+) [RHEA:24829]
  Function: Involved in the de novo purine biosynthesis. Catalyzes the transfer of formate to 5-phospho-ribosyl-glycinamide (GAR), producing 5-phospho-ribosyl-N-formylglycinamide (FGAR). Formate is provided by PurU via hydrolysis of 10-formyl-tetrahydrofolate.
  Evidence for the pathway: by sequence model

Sub-pathway: 5-amino-1-(5-phospho-D-ribosyl)imidazole from N(2)-formyl-N(1)-(5-phospho-D-ribosyl)glycinamide
Step 1 of 2: Phosphoribosylformylglycinamidine synthase subunit PurL, gene purL (NATL1_00021), UniProt A2BZA6, EC 6.3.5.3
  N(2)-formyl-N(1)-(5-phospho-beta-D-ribosyl)glycinamide + L-glutamine + ATP + H2O = 2-formamido-N(1)-(5-O-phospho-beta-D-ribosyl)acetamidine + L-glutamate + ADP + phosphate + H(+) [RHEA:17129]
  Location: Cytoplasm
  Function: Part of the phosphoribosylformylglycinamidine synthase complex involved in the purines biosynthetic pathway. Catalyzes the ATP-dependent conversion of formylglycinamide ribonucleotide (FGAR) and glutamine to yield formylglycinamidine ribonucleotide (FGAM) and glutamate. The FGAM synthase complex is composed of three subunits. PurQ produces an ammonia molecule by converting glutamine to glutamate. PurL transfers the ammonia molecule to FGAR to form FGAM in an ATP-dependent manner. PurS interacts with PurQ and PurL and is thought to assist in the transfer of the ammonia molecule from PurQ to PurL.
  Evidence for the pathway: by sequence model
Step 2 of 2: Phosphoribosylformylglycinamidine cyclo-ligase, gene purM (NATL1_20391), UniProt A2C535, EC 6.3.3.1
  2-formamido-N(1)-(5-O-phospho-beta-D-ribosyl)acetamidine + ATP = 5-amino-1-(5-phospho-beta-D-ribosyl)imidazole + ADP + phosphate + H(+) [RHEA:23032]
  Location: Cytoplasm
  Evidence for the pathway: by sequence model
